[1,4-(N-acetyl-beta-D-glucosaminyl)]n glycanohydrolase
KEGG reaction R02334

Equation
Chitin + H2O <=> Chitobiose + Chitin

Compounds
* H2O (C00001, H2O)
* Chitin (C00461, (C8H13NO5)n)
* Chitobiose (C01674, C16H28N2O11)

Pathways
* Amino sugar and nucleotide sugar metabolism (map00520)
* Metabolic pathways (map01100)

Enzymes
* chitinase (EC 3.2.1.14)

Orthologs
* chitinase (K01183): human CHI3L1, CHI3L2, CHIT1, CHIA; budding yeast CTS2, CTS1; Arabidopsis AT1G56680, CHI, AT2G43580, AT2G43590, AT2G43600, AT2G43610, AT2G43620, AT3G47540, EP3, AT4G19720, AT4G19730, AT4G19750, AT4G19760, AT4G19800, ChiC, AT4G19820, CHIA
* bifunctional chitinase/lysozyme (chiA, K13381): E. coli chiA
* basic endochitinase B (CHIB, K20547): Arabidopsis HCHIB

Comment
* Same as: R06082
